# Znr - Mycobacteriaceae

Organism: Mycobacteriaceae
Source: RegPrecise 3
Regulator type: Transcription factor
Genomes: Mycobacterium tuberculosis H37Rv (2 genes); Mycobacterium sp. JLS (2 genes); Mycobacterium marinum M (2 genes); Mycobacterium avium 104 (2 genes); Mycobacterium smegmatis str. MC2 155 (2 genes); Mycobacterium leprae TN (2 genes); Mycobacterium flavescens PYR-GCK (4 genes); Mycobacterium vanbaalenii PYR-1 (4 genes)
Most common sites: CATGCATCATCATGCATG, CATGCGTATTATTGCATG, CATGCGAATCGATGCATG, CATGCGTCATCATGCATG, CATGCGAATCAGCGCATG, CATGCGCCATCACGCATG

Regulated gene orthologs, most conserved first:
- znr (Zinc homeostasis transcriptional regulator Znr, ArsR family): 8 of 8 genomes (Rv2358, Mjls_3457, MMAR_3668, MAV_2037, MSMEG_4486, ML0825, Mflv_2718, Mvan_3819)
- zur (Zinc homeostasis transcriptional regulator Zur, Fur family): 8 of 8 genomes (Rv2359, Mjls_3458, MMAR_3669, MAV_2036, MSMEG_4487, ML0824, Mflv_2717, Mvan_3820)
- zocA (Zinc transporting ATPase (EC 3.6.3.3)): 2 of 8 genomes (Mflv_5337, Mvan_3700)
- cyaZ (Adenylate cyclase (EC 4.6.1.1)): 2 of 8 genomes (Mflv_5336, Mvan_3699)

Biological process: Zinc homeostasis
Effector: Zinc ion, (Zn2+)
Regulator family: ArsR
